Variant: MSH6 mutation
KEGG variant 2956v1, Homo sapiens
Type: Loss of function
Gene: MSH6  mutS homolog 6

Variations
mutations; OmimVar: 600678

Networks
Mismatch repair (nt06503)

Diseases
Hereditary nonpolyposis colorectal cancer (H02565)

References
Miyaki M et al. Germline mutation of MSH6 as the cause of hereditary nonpolyposis colorectal cancer. Nat Genet 17:271-2 (1997) PMID:9354786
Frederiksen JH et al. Classification of MSH6 Variants of Uncertain Significance Using Functional Assays. Int J Mol Sci 22:8627 (2021) PMID:34445333
